NAD de novo biosynthesis
Source: HumanCyc, through Pathway Commons. Organism: Homo sapiens.
Genes (12): AFMID, HAAO, IDO1, IDO2, KMO, KYNU, NADSYN1, NMNAT1, NMNAT2, NMNAT3, QPRT, TDO2
Small molecules (21): (1S)-N-(1,3-benzodioxol-5-yl)-1-(hydroxymethyl)-7-methoxy-9-methyl-1'-spiro[2,3-dihydro-1H-pyrido[3,4-b]indole-4,4'-piperidine]carboxamide; 3-hydroxy-L-kynurenine zwitterion; 3-hydroxyanthranilate; 3-hydroxybenzoate; 5-O-phosphonato-alpha-D-ribofuranosyl diphosphate(5-); L-alanine zwitterion; L-glutamate(1-); L-glutamine zwitterion; L-kynurenine zwitterion; L-tryptophan zwitterion; N-formyl-L-kynurenine zwitterion; adenosine 5'-monophosphate(2-); cadmium(2+); chloride; cis,cis-2-amino-3-(3-oxoprop-1-enyl)but-2-enedioate; deamido-NAD(2-); formate; nicotinate D-ribonucleotide(2-); pyridoxal 5'-phosphate(2-); quinolinate(2-); zinc(2+)
These relations were computed from reaction records, so a cited paper may support only one of the underlying steps.

Binary relations derived from the pathway's reactions:
Each of (1S)-N-(1,3-benzodioxol-5-yl)-1-(hydroxymethyl)-7-methoxy-9-methyl-1'-spiro[2,3-dihydro-1H-pyrido[3,4-b]indole-4,4'-piperidine]carboxamide, chloride, pyridoxal 5'-phosphate(2-) affects KMO [PMID 9237672, 10672018].
3-hydroxybenzoate affects HAAO [PMID 7514594, 12007609].
Each of zinc(2+), cadmium(2+) affects HAAO [PMID 12007609].
AFMID catalyses a step that precedes the step catalysed by KMO [PMID 9237672, 10672018, 12007602]; KYNU [PMID 9180257].
IDO1 catalyses a step that precedes the step catalysed by AFMID [PMID 26687, 1907934, 8666386, 11469796, 12007602, 12766158 and 3 more].
IDO2 catalyses a step that precedes the step catalysed by AFMID [PMID 26687, 1907934, 8666386, 11469796, 12007602, 16477023 and 1 more].
KMO catalyses a step that precedes the step catalysed by KYNU [PMID 9180257, 9237672, 10672018].
KYNU catalyses a step that precedes the step catalysed by HAAO [PMID 7514594, 9180257, 12007609].
NMNAT1 catalyses a step that precedes the step catalysed by NADSYN1 [PMID 11027696, 12547821].
NMNAT2 catalyses a step that precedes the step catalysed by NADSYN1 [PMID 12359228, 12547821, 12574164, 14516279, 16118205, 17402747].
NMNAT3 catalyses a step that precedes the step catalysed by NADSYN1 [PMID 12547821, 12574164, 14516279, 17402747].
QPRT catalyses a step that precedes the step catalysed by NMNAT1 [PMID 11027696, 17868694]; NMNAT2 [PMID 9473669, 12359228, 14516279, 16118205, 17402747, 17868694]; NMNAT3 [PMID 17402747, 17868694].
TDO2 catalyses a step that precedes the step catalysed by AFMID [PMID 26687, 1907934, 8666386, 11469796, 12007602, 16477023 and 3 more].
Each of quinolinate(2-), 5-O-phosphonato-alpha-D-ribofuranosyl diphosphate(5-) is consumed under control of QPRT [PMID 9473669, 17868694].
3-hydroxyanthranilate is consumed under control of HAAO [PMID 7514594, 12007609].
nicotinate D-ribonucleotide(2-) is consumed under control of NMNAT1 [PMID 11027696, 12574164]; NMNAT2 [PMID 12359228, 12574164, 14516279]; NMNAT3 [PMID 12574164, 14516279, 17402747].
L-tryptophan zwitterion is consumed under control of IDO1 [PMID 26687, 1907934, 8666386, 11469796, 12766158, 16477023 and 2 more]; IDO2 [PMID 26687, 1907934, 8666386, 11469796, 16477023, 17671174]; TDO2 [PMID 26687, 1907934, 8666386, 11469796, 16477023, 17671174 and 2 more].
L-kynurenine zwitterion is consumed under control of KMO [PMID 9237672, 10672018].
3-hydroxy-L-kynurenine zwitterion is consumed under control of KYNU [PMID 9180257].
Each of L-glutamine zwitterion, deamido-NAD(2-) is consumed under control of NADSYN1 [PMID 12547821].
N-formyl-L-kynurenine zwitterion is consumed under control of AFMID.
quinolinate(2-) is used to produce nicotinate D-ribonucleotide(2-).
3-hydroxyanthranilate is used to produce cis,cis-2-amino-3-(3-oxoprop-1-enyl)but-2-enedioate [PMID 7514594].
nicotinate D-ribonucleotide(2-) is used to produce deamido-NAD(2-).
L-tryptophan zwitterion is used to produce N-formyl-L-kynurenine zwitterion.
L-kynurenine zwitterion is used to produce 3-hydroxy-L-kynurenine zwitterion.
5-O-phosphonato-alpha-D-ribofuranosyl diphosphate(5-) is used to produce nicotinate D-ribonucleotide(2-) [PMID 17604275].
3-hydroxy-L-kynurenine zwitterion is used to produce 3-hydroxyanthranilate, L-alanine zwitterion.
L-glutamine zwitterion is used to produce L-glutamate(1-) [PMID 762062, 1460020, 2564390, 3214421, 4348202, 4684686 and 16 more]; adenosine 5'-monophosphate(2-) [PMID 2564390, 7706277, 8078941, 8089153, 12547821, 23816837].
deamido-NAD(2-) is used to produce L-glutamate(1-), adenosine 5'-monophosphate(2-).
N-formyl-L-kynurenine zwitterion is used to produce L-kynurenine zwitterion, formate.
cis,cis-2-amino-3-(3-oxoprop-1-enyl)but-2-enedioate is used to produce quinolinate(2-) [PMID 12140278].
AFMID controls production of formate [PMID 12007602]; L-kynurenine zwitterion.
HAAO controls production of cis,cis-2-amino-3-(3-oxoprop-1-enyl)but-2-enedioate [PMID 7514594, 12007609].
IDO1 controls production of N-formyl-L-kynurenine zwitterion [PMID 12766158, 18274832].
IDO2 controls production of N-formyl-L-kynurenine zwitterion [PMID 17671174].
KMO controls production of 3-hydroxy-L-kynurenine zwitterion [PMID 9237672, 10672018].
KYNU controls production of 3-hydroxyanthranilate, L-alanine zwitterion [PMID 9180257].
NADSYN1 controls production of L-glutamate(1-), adenosine 5'-monophosphate(2-) [PMID 12547821].
NMNAT1 controls production of deamido-NAD(2-) [PMID 11027696].
NMNAT2 controls production of deamido-NAD(2-) [PMID 12359228].
NMNAT3 controls production of deamido-NAD(2-) [PMID 17402747].
QPRT controls production of nicotinate D-ribonucleotide(2-) [PMID 17868694].
TDO2 controls production of N-formyl-L-kynurenine zwitterion [PMID 18027945, 18370401].
quinolinate(2-) reacts with 5-O-phosphonato-alpha-D-ribofuranosyl diphosphate(5-) [PMID 9473669].
L-glutamine zwitterion reacts with deamido-NAD(2-).